A drug

## Properties
- Formula: C19H29NO3
- Exact mass: 319.2147
- Mol weight: 319.44

## Efficacy
- Antitussive

The drug described above: Butopiprine (INN)
KEGG drug D07599

## Cross-references
- CAS: 55837-15-5
- PubChem: 51091910
- LigandBox: D07599
- NIKKAJI: J264.911J
